Causal activity model. Organism: Danio rerio.

Other statements:
- fundc1 (located in mitochondrion) [direct assay: PMID 31827208]

Gene products: fundc1

Model: enabled by fundc1 Drer